Organism: Homo sapiens

Ligands in cell-cell communication lists:
1. HCRT (Hypocretin neuropeptide precursor): listed by NicheNet v1, Qiao 2014; predicted
2. INS (Insulin): listed by NicheNet v1; predicted
3. PRL (Prolactin): listed by NicheNet v1; predicted

Receptor: HLA-DQB1
Protein name: HLA class II histocompatibility antigen, DQ beta 1 chain